MNXR186350: reaction in the MetaNetX namespace

Reaction: Peptides-holder [side 1] + H(+) [side 2] + ADP [side 2] + phosphate [side 2] = Peptides-holder [side 2] + ATP [side 2] + H2O [side 2]
Mass and charge balanced. Transport between compartments.
Compounds:
- Peptides-holder (MNXM1091371; seedM:cpd36163), C2H3NO2*2, charge 0, SMILES [*][NH2+][C@@H]([*])C(=O)[O-]
- H(+) (MNXM1; mnx:PROTON), H, charge 1, SMILES [H+]
- ADP (MNXM40333; chebi:456216), C10H12N5O10P2, charge -3, SMILES NC1=NC=NC2=C1N=CN2[C@@H]1O[C@H](COP(=O)([O-])OP(=O)([O-])[O-])[C@@H](O)[C@H]1O
- phosphate (MNXM9; chebi:43474), HO4P, charge -2, SMILES [H]OP(=O)([O-])[O-]
- ATP (MNXM3; chebi:30616), C10H12N5O13P3, charge -4, SMILES NC1=NC=NC2=C1N=CN2[C@@H]1O[C@H](COP(=O)([O-])OP(=O)([O-])OP(=O)([O-])[O-])[C@@H](O)[C@H]1O
- H2O (WATER; mnx:WATER), H2O, charge 0, SMILES [H]O[H]
EC numbers: 7.4.2.e

The same reaction in each source database:
- ModelSEED rxn45527: H2O [inside] + ATP [inside] + Peptides-holder [inside] = ADP [inside] + Phosphate [inside] + H+ [inside] + Peptides-holder [outside]
